# MRIT complex

Organism: Homo sapiens
Source: CORUM
Cell line: HeLa cells; human adult tissue; BHK cells
Purification: two hybrid; coimmunoprecipitation; far western blotting
Reference: PMID 9326610

MRIT simultaneously and independently interacts with BclXL and FLICE in mammalian cells. MRIT may function as a crucial link between cell survival and cell death pathways in mammalian cells.

Subunits (3):
- BCL2L1 (BCL2 like 1): Bcl-2-like protein 1
- CASP8 (caspase 8): Caspase-8
- CFLAR (CASP8 and FADD like apoptosis regulator): CASP8 and FADD-like apoptosis regulator

Synonyms: BCL2L1-CASP8-CFLAR complex
Functions: cell death; caspase binding
